EC 3.5.1.72: D-benzoylarginine-4-nitroanilide amidase (BRENDA)
Reaction: N-benzoyl-D-arginine-4-nitroanilide + H2O = N-benzoyl-D-arginine + 4-nitroaniline
Class: Hydrolases > Acting on carbon-nitrogen bonds, other than peptide bonds > In linear amides
Synonyms: amidase, benzoyl-D-arginine aryl-, benzoyl-D-arginine arylamidase, D-BAPA-ase, D-BAPA-hydrolyzing enzyme, D-BAPAase

Protein:
- Clostridium sp., marine aerobic sporeforming bacterium 6A10, no activity in Acetobacter xylinum, no activity in Corynebacterium bovis, no activity in Escherichia coli, no activity in Escherichia coli JM83, no activity in Streptococcus mutans serotype C, no activity in Streptococcus pneumoniae, Halobacteroides halobius, no activity in Sporohalobacter lortetii, no activity in Vibrio costicola [Gofshtein-Gandman 1988, Oren 1989]
- 168 trpC2 and nonspore-forming mutant 43.4 spo0A43 leu-8; Bacillus subtilis [Gofshtein-Gandman 1988]
- 2362; Lysinibacillus sphaericus, Lysinibacillus sphaericus 2362 [Gofshtein-Gandman 1988]
- ATCC 35420; Orenia marismortui [Oren 1989]
- DSM 2228; Halanaerobium praevalens [Oren 1989]
- T; Bacillus cereus, Bacillus cereus T [Gofshtein-Gandman 1988, Oren 1989]
- found in all aerobic and anaerobic members of the family tested; Bacillaceae [Gofshtein-Gandman 1988]
- var. israelensis; Bacillus thuringiensis [Gofshtein-Gandman 1988]

Substrates and products:
- ability to cleave N-benzoyl-D-Arg-4-nitroanilide, i.e. D-BAPA is suggested as an additional chemotaxonomic characteristic of sporeforming bacteria of the genera Bacillus and Clostridium; Bacillus subtilis, Lysinibacillus sphaericus, Bacillus cereus, Clostridium sp., Bacillaceae, Bacillus thuringiensis, Lysinibacillus sphaericus 2362, Bacillus cereus T [Gofshtein-Gandman 1988]
- N-benzoyl-D-Arg-4-nitroanilide + H2O -> N-benzoyl-D-Arg + 4-nitroaniline (D-BAPA, stereospecific to the D-isomer, no activity with the L-isomer); Bacillus subtilis, Lysinibacillus sphaericus, Bacillus cereus, Clostridium sp., Bacillaceae, Bacillus thuringiensis, marine aerobic sporeforming bacterium 6A10, Lysinibacillus sphaericus 2362, Bacillus cereus T, Halanaerobium praevalens, Halobacteroides halobius, Orenia marismortui [Gofshtein-Gandman 1988, Oren 1989]
- N-benzoyl-D-Arg-4-nitroanilide + H2O -> N-benzoyl-D-Arg + 4-nitroaniline (ability to cleave D-BAPA is suggested as an additional chemotaxonomic characteristic of sporeforming bacteria of the genera Bacillus and Clostridium); Bacillus subtilis, Lysinibacillus sphaericus, Bacillus cereus, Clostridium sp., Bacillaceae, Bacillus thuringiensis, Lysinibacillus sphaericus 2362, Bacillus cereus T [Gofshtein-Gandman 1988]

Metals and ions:
- CaCl2 (activation); Bacillus subtilis, Bacillus cereus [Gofshtein-Gandman 1988]
- CaCl2 (optimum concentration: 1 mM); Bacillus cereus [Gofshtein-Gandman 1988]
- CaCl2 (strain 168, optimal concentration: 5 mM); Bacillus subtilis [Gofshtein-Gandman 1988]
- MgCl2 (activation, optimal concentration: 5 mM); Bacillus subtilis, Bacillus cereus [Gofshtein-Gandman 1988]
- NaCl; Bacillus cereus [Oren 1989]
- NaCl (100 mM: activation, 1.0 M and higher: inhibition); Halanaerobium praevalens [Oren 1989]
- NaCl (100 mM: two- to threefold activation); Bacillus subtilis, Bacillus cereus [Gofshtein-Gandman 1988]

Activators (+):
- 2-mercaptoethanol (no effect); Bacillus subtilis [Gofshtein-Gandman 1988]
- 2-mercaptoethanol (slight activation); Bacillus cereus [Gofshtein-Gandman 1988]
- dithiothreitol (no effect); Bacillus subtilis [Gofshtein-Gandman 1988]
- dithiothreitol (slight activation); Bacillus cereus [Gofshtein-Gandman 1988]

Inhibitors (-):
- no inhibition by EDTA; Bacillus cereus [Gofshtein-Gandman 1988]
- no inhibition by EDTA; strain 168, no inhibition by lysozyme, 2 mg/ml, or cell wall lysate; Bacillus subtilis [Gofshtein-Gandman 1988]
- iodoacetamide; Bacillus cereus [Gofshtein-Gandman 1988]
- iodoacetamide (no inhibition); Bacillus subtilis [Gofshtein-Gandman 1988]
- leupeptin (peptide inhibitor); Bacillus cereus, Bacillus subtilis [Gofshtein-Gandman 1988]
- N-benzoyl-D-Arg-4-nitroanilide (substrate inhibition at concentration above 0.5 mM); Bacillus subtilis [Gofshtein-Gandman 1988]
- N-benzoyl-D-Arg-4-nitroanilide (substrate inhibition at concentration above 1 mM); Bacillus cereus [Gofshtein-Gandman 1988]
- NaCl (1.0 M and higher: inhibition, 100 mM: activation); Halanaerobium praevalens [Oren 1989]
- p-chloromercuribenzene sulfonic acid (80% inhibition); Bacillus cereus [Gofshtein-Gandman 1988]
- p-chloromercuribenzene sulfonic acid (no inhibition); Bacillus subtilis [Gofshtein-Gandman 1988]
- p-chloromercuribenzoate; Bacillus cereus [Gofshtein-Gandman 1988]
- p-chloromercuribenzoate (no inhibition); Bacillus subtilis [Gofshtein-Gandman 1988]
- tosyl-L-Arg methyl ester; Bacillus cereus, Bacillus subtilis [Gofshtein-Gandman 1988]
- tosyl-L-Lys chloromethyl ketone; Bacillus cereus, Bacillus subtilis [Gofshtein-Gandman 1988]

KM:
- 0.029 mM for N-benzoyl-D-Arg 4-nitroanilide (strain 168); Bacillus subtilis [Gofshtein-Gandman 1988]
- 0.14 mM for N-benzoyl-D-Arg 4-nitroanilide; Bacillus cereus [Gofshtein-Gandman 1988]

Localisation:
- strain 168, subcellular distribution, no activity in cell wall lysate and membranes; Bacillus subtilis [Gofshtein-Gandman 1988]
- cytoplasm (80-90% in soluble form in cytoplasm); Bacillus subtilis, Bacillus cereus [Gofshtein-Gandman 1988]
- intracellular; Bacillus subtilis, Bacillus cereus [Gofshtein-Gandman 1988]
- protoplast; Bacillus subtilis, Bacillus cereus [Gofshtein-Gandman 1988]

Source tissue:
- enzyme is more active in vegetative cells than in germinating spores; Bacillus subtilis, Lysinibacillus sphaericus, Bacillus cereus, Clostridium sp., Bacillaceae, Bacillus thuringiensis, marine aerobic sporeforming bacterium 6A10 [Gofshtein-Gandman 1988]

Molecular weight:
- 66000 Da (gel filtration and PAGE); Bacillus subtilis, Bacillus cereus [Gofshtein-Gandman 1988]

pH optimum:
- 7.8 (assay at); Bacillus subtilis, Lysinibacillus sphaericus, Bacillus cereus, Clostridium sp., Bacillaceae, Bacillus thuringiensis, marine aerobic sporeforming bacterium 6A10, Halanaerobium praevalens, Halobacteroides halobius, Orenia marismortui [Gofshtein-Gandman 1988, Oren 1989]

Temperature optimum:
- 45 °C; Bacillus subtilis, Bacillus cereus [Gofshtein-Gandman 1988, Oren 1989]
- 45 °C (assay at); Halanaerobium praevalens, Halobacteroides halobius, Orenia marismortui [Oren 1989]

Thermal stability:
- strain 168, Ca2+ and Mg2+ ions decrease thermostability; Bacillus subtilis [Gofshtein-Gandman 1988]
- 60 °C (strain 168, 2 min, 40% loss of activity in 0.05 M Tris buffer, pH 7.8, 60% loss of activity with 5 mM MgCl2, 80% loss of activity with 5 mM CaCl2); Bacillus subtilis [Gofshtein-Gandman 1988]

Stability:
- Ca2+ decreases thermostability; Bacillus subtilis [Gofshtein-Gandman 1988]
- Mg2+ decreases thermostability; Bacillus subtilis [Gofshtein-Gandman 1988]

Purification:
- partial; Bacillus cereus [Gofshtein-Gandman 1988]
- strain 168, partial; Bacillus subtilis [Gofshtein-Gandman 1988]

References:
[Gofshtein-Gandman 1988] Gofshtein-Gandman, L.V.; Keynan, A.; Milner, Y. Bacteria of the genus Bacillus have a hydrolase stereospecific to the D isomer of benzoyl-arginine-p-nitroanilide (1988), J. Bacteriol., 170, 5895-5900.
[Oren 1989] Oren, A.; Gofshtein-Gandman, L.V.; Keynan, A. Hydrolysis of N'-benzoyl-D-arginine-p-nitroanilide by members of the Haloanaerobiaceae: additional evidence that Haloanaerobium praevalens is related to endospore-forming bacteria (1989), FEMS Microbiol. Lett., 58, 5-10.